increased, Bax expression
Key event 2124, AOP-Wiki

Level of organisation: Molecular
Cell type: cell
Organ: organ
Component: object apoptosis regulator BAX (PR:000002193), action increased
Upstream events: Increased, glutamate; dimerization, AHR/ARNT
Downstream events: Increase, Cell injury/death; Apoptosis
Taxa (evidence): mouse (high), rat (moderate), human (high), Drosophila melanogaster (high)
Life stages: All life stages (moderate)
Sex: Female (high)

Part of:
- Co-activation of IP3R and RyR leads to reduced IQ and increased socio-economic burden through non-cholinergic mechanisms (AOP 490, as key event)
- Aryl hydrocarbon Receptor (AHR) activation causes Premature Ovarian Insufficiency via Bax mediated apoptosis (AOP 563, as key event)

How it works:
Bax (Bcl-2-associated X protein) is a pro-apoptotic member of the Bcl-2 family that plays a critical role in regulating apoptosis. It is primarily localized in the cytoplasm and translocates to the mitochondria during apoptotic signaling. Bax plays a critical role in regulating apoptosis, including the apoptosis of oocytes during early development. When apoptotic signals are received, pro-apoptotic members like Bax are activated, often through phosphorylation or cleavage (e.g., in response to cellular stress). Once activated, Bax translocate to the outer mitochondrial membrane, where they form pores, leading to the release of cytochrome c and other apoptotic factors from the mitochondria into the cytoplasm. Increased expression of pro-apoptotic proteins (like Bax or Bad) can lead to excessive apoptosis, which might contribute to diseases such as neurodegenerative disorders, autoimmune diseases, or reproductive cell depletion (like oocyte loss).

How it is measured or detected:
Immunohistochemistry (IHC)
IHC detects Bax protein expression in tissue sections. After tissue fixation and antigen retrieval, Bax-specific antibodies are applied, followed by an enzyme-conjugated secondary antibody. A chromogenic substrate (e.g., DAB) generates a color reaction, allowing visualization under a microscope, which is useful for studying tissue-specific expression (4,8).
Immunofluorescence (IF)
This technique is used for localizing Bax protein in cells or tissues. Fluorescently labeled primary or secondary antibodies bind to Bax, and confocal or fluorescence microscopy is used for imaging. IF provides high-resolution spatial distribution of Bax expression(6).
Quantitative Real-Time PCR (qRT-PCR)
Used to measure Bax mRNA expression levels, this method involves RNA extraction, reverse transcription to cDNA, and amplification using gene-specific primers. Fluorescent dyes or probes (e.g., SYBR Green, TaqMan) help quantify Bax mRNA in real-time, making it a sensitive method for gene expression analysis (6,7).
Northern blotting
This is a standard approach for detecting Bax mRNA expression. RNA is isolated from tissues or cells, separated by size using gel electrophoresis, transferred to a membrane, and hybridised with a labelled Bax-specific probe. The signal indicates both the existence and size of the Bax transcripts (9).
TUNEL Assay (Indirect Method)
While not directly measuring Bax, the TUNEL assay detects apoptotic DNA fragmentation, often correlated with Bax activation. It is used in ovarian apoptosis studies alongside Bax expression analysis(4,10).

Taxonomic applicability:
Taxonomic: Conserved in mammals (humans, rodents) and some invertebrates (Drosophila).
Life Stage: Relevant in embryonic development (organogenesis)(12, 14), adulthood (toxicology, cancer)(15,16,17) and aging (neurodegeneration, ovarian atrophy)(13).
Sex Applicability: Critical in female reproductive toxicity (ovarian atresia) and male spermatogenesis, but applies broadly across tissues in both sexes.

References:
- Hussein MR. Apoptosis in the ovary: molecular mechanisms. Hum Reprod Update. 2005;11(2):162-77.
- Pawlowski J, Kraft AS. Bax-induced apoptotic cell death. Proc Natl Acad Sci U S A. 2000;97(2):529-31.
- Greenfeld CR, Pepling ME, Babus JK, Furth PA, Flaws JA. BAX regulates follicular endowment in mice. Reproduction. 2007;133(5):865-76.
- Albamonte MS, Willis MA, Albamonte MI, Jensen F, Espinosa MB, Vitullo AD. The developing human ovary: immunohistochemical analysis of germ-cell-specific VASA protein, BCL-2/BAX expression balance and apoptosis. Hum Reprod. 2008;23(8):1895-901.
- Perez GI, Jurisicova A, Wise L, Lipina T, Kanisek M, Bechard A, et al. Absence of the proapoptotic Bax protein extends fertility and alleviates age-related health complications in female mice. Proc Natl Acad Sci U S A. 2007;104(12):5229-34.
- Ke F, Bouillet P, Kaufmann T, Strasser A, Kerr J, Voss AK. Consequences of the combined loss of BOK and BAK or BOK and BAX. Cell Death Dis. 2013;4(6):e650.
- Rhon-Calderón EA, Toro CA, Lomniczi A, Galarza RA, Faletti AG. Changes in the expression of genes involved in the ovarian function of rats caused by daily exposure to 3-methylcholanthrene and their prevention by α-naphthoflavone. Arch Toxicol. 2018;92(2):907-19.
- Pru JK, Kaneko-Tarui T, Jurisicova A, Kashiwagi A, Selesniemi K, Tilly JL. Induction of proapoptotic gene expression and recruitment of p53 herald ovarian follicle loss caused by polycyclic aromatic hydrocarbons. Reprod Sci. 2009;16(4):347-56.
- Tai YT, Lee S, Niloff E, Weisman C, Strobel T, Cannistra SA. BAX protein expression and clinical outcome in epithelial ovarian cancer. J Clin Oncol. 1998;16(8):2583-90.
- Gaumer S, Guénal I, Brun S, Théodore L, Mignotte B. Bcl-2 and Bax mammalian regulators of apoptosis are functional in Drosophila. Cell Death & Differentiation. 2000;7(9):804-14
- Russell LD, Chiarini-Garcia H, Korsmeyer SJ, Knudson CM. Bax-dependent spermatogonia apoptosis is required for testicular development and spermatogenesis. Biol Reprod. 2002;66(4):950-8.
- Fish EW, Mendoza-Romero HN, Love CA, Dragicevich CJ, Cannizzo MD, Boschen KE, et al. The pro-apoptotic Bax gene modifies susceptibility to craniofacial dysmorphology following gastrulation-stage alcohol exposure. Birth Defects Res. 2022;114(19):1229-43.
- MacGibbon GA, Lawlor PA, Sirimanne ES, Walton MR, Connor B, Young D, et al. Bax expression in mammalian neurons undergoing apoptosis, and in Alzheimer's disease hippocampus. Brain Res. 1997;750(1-2):223-34.
- Sun F, Akazawa S, Sugahara K, Kamihira S, Kawasaki E, Eguchi K, Koji T. Apoptosis in normal rat embryo tissues during early organogenesis: the possible involvement of Bax and Bcl-2. Arch Histol Cytol. 2002;65(2):145-57.
- Lee DH, Szczepanski M, Lee YJ. Role of Bax in quercetin-induced apoptosis in human prostate cancer cells. Biochem Pharmacol. 2008;75(12):2345-55.
- Cory S, Adams JM. Killing cancer cells by flipping the Bcl-2/Bax switch. Cancer Cell. 2005;8(1):5-6.
- Liu Z, Ding Y, Ye N, Wild C, Chen H, Zhou J. Direct Activation of Bax Protein for Cancer Therapy. Med Res Rev. 2016;36(2):313-41.